PPP1CA: innate immunity interactions
Curated in InnateDB. Organism: Homo sapiens.

- PPP1CA physically associates with SAR1A (physical association). two hybrid, PMID 15231748
- VDR physically associates with PPP1CA (physical association). coimmunoprecipitation, epithelial cell, colorectal adenocarcinoma cell line, PMID 12036952